# FAD synthase (FAD1, YDL045C, UniProt P38913); also called FAD pyrophosphorylase, FMN adenylyltransferase, Flavin adenine dinucleotide synthase

Organism: Saccharomyces cerevisiae S288C
EC: 2.7.7.2
Location: Cytoplasm
General function: Involved in catalytic activity
Specific function: Catalyzes the adenylation of flavin mononucleotide (FMN) to form flavin adenine dinucleotide (FAD) coenzyme

## Reactions
Adenosine triphosphate + Flavin Mononucleotide => Pyrophosphate + FAD
Flavin Mononucleotide + Adenosine triphosphate + hydron => Pyrophosphate + FAD

## Pathways
Riboflavin metabolism (PW002443); Riboflavin metabolism (ec00740)

## Metabolites
Flavin Mononucleotide; Adenosine triphosphate; Pyrophosphate; FAD; hydron

## Gene Ontology
Function: catalytic activity
Process: metabolic process

## References
PMID 7799934, PMID 9046088, PMID 9169867, PMID 17322287